Text mining of the figure suggests these Homo sapiens genes: HK2, MYC, IDH1

Caption: Growth factor/PI3K/AKT signaling stimulates glucose uptake and flux through the early part of glycolysis. Tyrosine kinase signaling negatively regulates flux through at PKM2, making glycolytic intermediates available for macromolecular synthesis. Myc has been found to promote glutamine metabolism and inhibit oxidative metabolism by activating pyruvate dehydrogenase kinase (PDK). p53 decreases metabolic flux through glycolysis in response to cell stress.Abbreviations: Acetyl-CoA, acetyl coenzyme A; ACL, ATP citrate lyase; AMPK, 5′ adenosine monophosphate–activated protein kinase; DCA, dichloroacetate; FBP, fructose 1,6-bisphosphate; NADP, nicotinamide adenine dinucleotide phosphate; NADPH, reduced form of nicotinamide adenine dinucleotide phosphate; PDH, pyruvate dehydrogenase; PEP, phosphoenolpyruvate.Reproduced with modifications from Wolf et al63 under the Creative Common Attribution License.
Paper: Beyond Alkylating Agents for Gliomas: Quo Vadimus?. Vinay K. Puduvalli, et al. Am Soc Clin Oncol Educ Book. ;37:175-186. PMC5803081, F1
Pathway figure: Beyond Alkylating Agents for Gliomas: Quo Vadimus?
